Pathway figure: Intrahepatic upregulation of RhoA and Rho‐kinase signalling contributes to increased hepatic vascular resistance in rats with secondary biliary cirrhosis
Paper: Intrahepatic upregulation of RhoA and Rho‐kinase signalling contributes to increased hepatic vascular resistance in rats with secondary biliary cirrhosis. Q Zhou, et al. Gut. 2006 Sep;55(9):1296-1305. PMC1860046, F1

Caption: RhoA/Rho‐kinase mediated vasocontraction. The RhoA/Rho‐kinase pathway is essentially involved in contraction of vascular smooth muscle and is linked to G‐protein coupled receptors for vasoconstrictors. The initial event is the activation of the small monomeric GTPtase RhoA by receptor associated heterotrimeric G‐proteins containing α subunits of the Gαq/11 and Gα12/13 family. RhoA activation is associated with an exchange of GDP to GDP at the protein. GTP‐RhoA subsequently activates Rho‐kinase. Rho‐kinase in turn phosphorylates and inhibits myosin‐light‐chain phosphatase. Inhibition of myosin‐light‐chain phosphatase results in enhanced phosphorylation of myosin‐light‐chains, which is the ultimate prerequisite for contraction of vascular smooth muscle. GDP, guanosine diphosphate; GTP, guanosine triphosphate.
